Relations of Homo sapiens CNTNAP5 in Comparative Toxicogenomics Database, through Pathway Commons
Gene-to-gene relations here were derived automatically, often by joining two papers through a shared chemical. They need not mean that one gene acts on the other.

CNTNAP5 has its state changed by CXCL8 [PMID 25435355, 28238931]; HSPA1A [PMID 25435355, 31730894].
CNTNAP5 is affected by 2,3,7,8-tetrachlorodibenzodioxine [PMID 29704546]; 4,4'-sulfonyldiphenol [PMID 30616060, 31601247]; CGP 52608 [PMID 28238834]; CH-223191 [PMID 29704546]; acrylamide [PMID 32763439]; aflatoxin B1 [PMID 27153756]; arsenite(3-) [PMID 23974009]; benzo[a]pyrene [PMID 25435355, 27901495]; bis(2-ethylhexyl) phthalate [PMID 31163220]; bisphenol A [PMID 31601247]; fulvestrant [PMID 31601247]; paracetamol [PMID 26690555]; silicon dioxide [PMID 25895662]; vorinostat [PMID 27188386].
CNTNAP5 is in a complex with RORA.